EC 6.3.2.50: tenuazonic acid synthetase (BRENDA)

Protein in Pyricularia oryzae: studied in [Yun 2015]
Natural substrates and products in Pyricularia oryzae: ATP + L-isoleucine + acetoacetyl-CoA -> AMP + diphosphate + tenuazonic acid + CoA [Yun 2015]
Subunits in Pyricularia oryzae: x * 173000, SDS-PAGE [Yun 2015]
Molecular weight in Pyricularia oryzae: 173000 Da [Yun 2015]
Cloning in Pyricularia oryzae: expressed in the protease-deficient Saccharomyces cerevisiae strain BJ5464 [Yun 2015]
Names used in Pyricularia oryzae: TAS1 [Yun 2015]; TeA synthetase 1 [Yun 2015]

Protein in Pyricularia oryzae kita 1: studied in [Yun 2015]
Natural substrates and products in Pyricularia oryzae kita 1: ATP + L-isoleucine + acetoacetyl-CoA -> AMP + diphosphate + tenuazonic acid + CoA [Yun 2015]

References:
[Yun 2015] Yun, C.S.; Motoyama, T.; Osada, H. Biosynthesis of the mycotoxin tenuazonic acid by a fungal NRPS-PKS hybrid enzyme (2015), Nat. Commun., 6, 8758.